Organism: Vibrionales
Source: RegPrecise 3
Regulator type: Transcription factor
Regulation mode: repressor
Genomes: Vibrio vulnificus CMCP6 (4 genes); Vibrio parahaemolyticus RIMD 2210633 (4 genes)
Most common sites: AAATGGTAGCGCTATCACAC, TAATGATAGCGCTATCAGGT, ATCAGGTAGCGCTATCATTT, AAATGATAGCGCTACCTGAT, ACCTGATAGCGCTATCATTA, GTGTGATAGCGCTACCATTT

Regulated gene orthologs, most conserved first:
- sgaA (Ascorbate-specific PTS system, EIIA component (EC 2.7.1.-)): 2 of 2 genomes (VV20860, VPA0231)
- sgaB (Ascorbate-specific PTS system, EIIB component (EC 2.7.1.69)): 2 of 2 genomes (VV20861, VPA0230)
- sgaT (Ascorbate-specific PTS system, EIIC component): 2 of 2 genomes (VV2_0862, VPA0229)
- sgaR (Ascorbate utilization transcriptional regulator SgaR, LacI family): 2 of 2 genomes (VV20859, VPA0232)

Regulog: SgaR - Vibrionales
Biological process: Ascorbate utilization
Effector: Ascorbate-6-phosphate
Regulator family: LacI
